Pathway figure: Main lipid-lowering effects of berberine through the APMK pathway
Paper: Berberine is a potential therapeutic agent for metabolic syndrome via brown adipose tissue activation and metabolism regulation. Xiaofei Hu, et al. Am J Transl Res. 2018;10(11):3322-3329. PMC6291723, F4
Candidate Homo sapiens genes, from OCR of the figure and alias matching: LDLR, HNRNPD, TG

Caption: Main lipid-lowering effects of berberine through the APMK pathway. Briefly, LDLR mRNA can be stabilized by berberine through AMPK-dependent Raf-1 activation. Then, ERK is activated, and hnRNP D is down-regulated.
